MNXR164022: reaction in the MetaNetX namespace

Reaction: GDP (MNXM1103285) + H(+) (MNXM1) + a 2-O-(6-O-acyl-alpha-D-mannosyl)-6-O-[alpha-D-mannosyl-(1->6)-alpha-D-mannosyl]-1-phosphatidyl-1D-myo-inositol (MNXM743779) = GDP-alpha-D-mannose (MNXM1104188) + a 2-O-(6-O-acyl-alpha-D-mannosyl)-6-O-(alpha-D-mannosyl)-1-phosphatidyl-1D-myo-inositol (MNXM743994)
Mass and charge balanced.
EC numbers: 2.4.1.M20

The same reaction in each source database:
- MetaCyc RXN-18680: GDP-alpha-D-mannose + a 2-O-(6-O-acyl-alpha-D-mannosyl)-6-O-(alpha-D-mannosyl)-1-phosphatidyl-1D-myo-inositol => a 2-O-(6-O-acyl-alpha-D-mannosyl)-6-O-[alpha-D-mannosyl-(1->6)-alpha-D-mannosyl]-1-phosphatidyl-1D-myo-inositol + GDP + H+
